EC 3.4.24.35: gelatinase B (BRENDA) (part 5 of 8)
Reaction: Cleavage of gelatin types I and V and collagen types IV and V

Chen, Y.J.; Chang, W.M.; Liu, Y.W.; Lee, C.Y.; Jang, Y.H.; Kuo, C.D.; Liao, H.F. A small-molecule metastasis inhibitor, norcantharidin, downregulates matrix metalloproteinase-9 expression by inhibiting Sp1 transcriptional activity in colorectal cancer cells (2009), Chem. Biol. Interact., 181, 440-446.
Organisms: Homo sapiens
Substrates and products: Gelatin + H2O -> ?
Inhibitors (-): norcantharidin (i.e. exo-7-oxabicylo-[2.2.1] heptane-2,3-dicarboxylic anhydride, norcantharidin inhibits gelatinase activity of MM-9 in a concentration- and time-dependent manner)
Expression: down-regulated (norcantharidin downregulates MMP-9 mRNA and protein expression by inhibiting Sp1 transcriptional activity in colorectal cancer cells, norcantharidin at 0.1 mM completely abolishes the expression of MMP-9 mRNA at 48 h)
Source tissue: colorectal cancer cell
Cloning: expressed in CT-26 cells
Names used: matrix metalloproteinase-9; MMP-9

Chou, Y.C.; Sheu, J.R.; Chung, C.L.; Chen, C.Y.; Lin, F.L.; Hsu, M.J.; Kuo, Y.H.; Hsiao, G. Nuclear-targeted inhibition of NF-kappaB on MMP-9 production by N-2-(4-bromophenyl) ethyl caffeamide in human monocytic cells (2010), Chem. Biol. Interact., 184, 403-412.
Organisms: Homo sapiens
Substrates and products: Gelatin + H2O -> ?
Expression: down-regulated (N-2-(4-bromophenyl) ethyl caffeamide inhibits MMP-9 production through the nuclear-targeted down-regulation of nuclear factor-kappaB signaling in human monocytic cells); up-regulated (nuclear factor-kappaB is a key transcription factor for the production of MMP-9, tumor necrosis factor-alpha induces expression of MMP-9 at both mRNA and protein levels, tumor necrosis factor-alpha-induced expression of MMP-9 is completely blocked by N-2-(4-bromophenyl) ethyl caffeamide in a concentration-dependent (0.001-0.02 mM) manner)
Source tissue: monocyte; THP-1 cell
Names used: matrix metalloproteinase-9; MMP-9

Lee, E.J.; Kim, S.Y.; Hyun, J.W.; Min, S.W.; Kim, D.H.; Kim, H.S. Glycitein inhibits glioma cell invasion through down-regulation of MMP-3 and MMP-9 gene expression (2010), Chem. Biol. Interact., 185, 18-24.
Organisms: Homo sapiens
Substrates and products: Gelatin + H2O -> ?
Expression: down-regulated (treatment with 0.05 mM glycitein downregulates MMP-9 gene expression and inhibits the phorbol myristate acetate-induced MMP-9 secretion in U87MGcells)
Source tissue: astroglioma cell; U-87MG cell
Names used: matrix metalloproteinase-9; MMP-9

He, Z.J.; Huang, Z.T.; Chen, X.T.; Zou, Z.J. Effects of matrix metalloproteinase 9 inhibition on the blood brain barrier and inflammation in rats following cardiopulmonary resuscitation (2009), Chin. Med. Sci., 122, 2346-2351.
Organisms: Rattus norvegicus
Inhibitors (-): SB-3CT (MMP9-specific inhibitor, MMP9 activity is reduced with SB-3CT resulting in reduced brain injury)
Expression: up-regulated (expression of MMP9 protein and mRNA increases in rat brain tissue after cardiopulmonary resuscitation)
Source tissue: brain
Names used: MMP9

Sakata, K.; Hamaoka, K.; Ozawa, S.; Niboshi, A.; Yahata, T.; Fujii, M.; Hamaoka, A.; Toiyama, K.; Nishida, M.; Itoi, T. Matrix metalloproteinase-9 in vascular lesions and endothelial regulation in Kawasaki disease (2010), Circ. J., 74, 1670-1675.
Organisms: Homo sapiens
Expression: down-regulated (interferon-gamma suppresses MMP-9 expression); there is no MMP-9 mRNA elevation in mononuclear cells; up-regulated (interleukin 1beta, interleukin-6, and tumor necrosis factor -alpha stimulate MMP-9 expression)
Source tissue: blood plasma; endothelial cell; HUVEC cell
Names used: matrix metalloproteinase-9; MMP-9

Gai, X.; Lan, X.; Luo, Z.; Wang, F.; Liang, Y.; Zhang, H.; Zhang, W.; Hou, J.; Huang, M. Association of MMP-9 gene polymorphisms with atrial fibrillation in hypertensive heart disease patients (2009), Clin. Chim. Acta, 408, 105-109.
Organisms: Homo sapiens
Source tissue: blood plasma
Variants: the -1562CNT polymorphism of MMP-9 gene is significantly associated with atrial fibrillation risk in Chinese Han patients with hypertensive heart disease; R279Q (there is no relationship between R279Q polymorphism and atrial fibrillation hypertensive heart disease patients of Chinese Han population)
Names used: 92-kDa Type IV collagenase; gelatinase B; matrix metalloproteinase-9; MMP-9

Marcaccini, A.M.; Novaes, A.B.; Meschiari, C.A.; Souza, S.L.; Palioto, D.B.; Sorgi, C.A.; Faccioli, L.H.; Tanus-Santos, J.E.; Gerlach, R.F. Circulating matrix metalloproteinase-8 (MMP-8) and MMP-9 are increased in chronic periodontal disease and decrease after non-surgical periodontal therapy (2009), Clin. Chim. Acta, 409, 117-122.
Organisms: Homo sapiens
Substrates and products: Gelatin + H2O -> ?
Expression: down-regulated (non-surgical periodontal therapy decreases blood plasma MMP-9 concentration by 39%); up-regulated (higher plasma MMP-9 concentrations are found in periodontal disease patients compared with healthy controls)
Source tissue: blood plasma
Names used: matrix metalloproteinase-9; MMP-9

Lau, A.C.; Duong, T.T.; Ito, S.; Wilson, G.J.; Yeung, R.S. Inhibition of matrix metalloproteinase-9 activity improves coronary outcome in an animal model of Kawasaki disease (2009), Clin. Exp. Immunol., 157, 300-309.
Organisms: Mus musculus
Substrates and products: Gelatin + H2O -> ?
Activators (+): 4-aminophenylmercuric acetate (1 mM); tumor necrosis factor-alpha
Inhibitors (-): doxycycline (doxyxycline inhibits directlyMMP-9 enzymatic activity derived from tumor necrosis factor-alpha-stimulated vascular smooth muscle cells)
Source tissue: vascular smooth muscle cell
Names used: matrix metalloproteinase-9; MMP-9

Anand, S.P.; Selvaraj, P. Effect of 1, 25 dihydroxyvitamin D(3) on matrix metalloproteinases MMP-7, MMP-9 and the inhibitor TIMP-1 in pulmonary tuberculosis (2009), Clin. Immunol., 133, 126-131.
Organisms: Homo sapiens
Expression: down-regulated (vitamin D3 significantly reduces the MMP-9 level in antigen stimulated and unstimulated cultures of pulmonary tuberculosis as compared to healthy controls); no significant difference is observed in the levels of MMP-9 in culture filtrate antigen and live Mycobacterium tuberculosis-stimulated as well as unstimulated cultures of both healthy controls and pulmonary tuberculosis patients; up-regulated (a significant increase in MMP-9 is observed in pulmonary tuberculosis patients as compared to healthy controls)
Source tissue: peripheral blood mononuclear cell
Names used: matrix metalloproteinase-9; MMP-9

Zhao, S.; Choksuchat, C.; Zhao, Y.; Ballagh, S.A.; Kovalevsky, G.A.; Archer, D.F. Effects of doxycycline on serum and endometrial levels of MMP-2, MMP-9 and TIMP-1 in women using a levonorgestrel-releasing subcutaneous implant (2009), Contraception, 79, 469-478.
Organisms: Homo sapiens
Expression: down-regulated (20 mg doxycycline decreases MMP-9 levels after 1 month, 20 mg doxycycline decreases endometrial MMP-9 at 1 and 6 months compared to baseline); up-regulated (levonorgestrel subcutaneous implant increases serum MMP-9 levels after 1 month)
Source tissue: serum; uterine endometrium
Names used: matrix metalloproteinase-9; MMP-9

Dong, X.; Song, Y.N.; Liu, W.G.; Guo, X.L. MMP-9, a potential target for cerebral ischemic treatment (2009), Curr. Neuropharmacol., 7, 269-275.
Organisms: Homo sapiens
Natural substrates and products: Aggrecan core protein + H2O -> ?; collagen type IV + H2O -> ?; collagen type V + H2O -> ?; collagen type XI + H2O -> ?; Gelatin + H2O -> ?; Laminin + H2O -> ?
Function: physiological function (MMP-9 plays an important role in wound healing, angiogenesis, inflammation, tumor invasion, and metastasis)
Expression: down-regulated (the antihemorrhagic effect of PJ34, a potent PARP inhibitor, is associated with a 57% decrease in MMP-9 overexpression, glucocorticoid increases TIMP-1 in the brain endothelial cell line cEND to reduce the levels of MMP-9); up-regulated (the expression of MMP-9 is elevated after cerebral ischemia, expression of MMP-9 increases after permanent middle cerebral artery occlusion and transient middle cerebral artery occlusion. interleukin-1beta, tissue necrosis factor-alpha, fibroblast growth facor, and epidermal growth factor can stimulate the secretion of MMP-9)
Source tissue: brain; cEND cell; endothelial cell; serum
Molecular weight: 88000 Da (activated enzyme); 92000 Da (inactive enzyme form)
Application: medicine (MMP-9 is a potential target for cerebral ischemic treatment in human stroke therapy)
Names used: gelatinase B; matrix metalloproteinase-9; MMP-9

Sochor, M.; Richter, S.; Schmidt, A.; Hempel, S.; Hopt, U.T.; Keck, T. Inhibition of matrix metalloproteinase-9 with doxycycline reduces pancreatitis-associated lung injury (2009), Digestion, 80, 65-73.
Organisms: Rattus norvegicus
Natural substrates and products: Collagen + H2O -> ?
Substrates and products: Gelatin + H2O -> ?
Function: malfunction (mice that lack matrix metalloproteinase-9 display delayed wound healing associated with delayed reepithelization and disordered collagen fibrillogenesis)
Expression: down-regulated (the broad-spectrum matrix metalloproteinase inhibitor doxycycline reduces pulmonary expression of active MMP-9)
Source tissue: lung
Names used: matrix metalloproteinase-9; MMP-9

Yamaguchi, M.; Hayashi, M.; Fujita, S.; Yoshida, T.; Utsunomiya, T.; Yamamoto, H.; Kasai, K. Low-energy laser irradiation facilitates the velocity of tooth movement and the expressions of matrix metalloproteinase-9, cathepsin K, and alpha(v) beta(3) integrin in rats (2010), Eur. J. Orthod., 32, 131-139.
Organisms: Rattus norvegicus
Function: physiological function (MMP-9 is essential for osteoclastogenesis)
Expression: up-regulated (low-energy laser irradiation (wavelength of 810 nm with continuous waves at 100 mW output power) facilitates MMP-9 expression in rats 7 days after treatment)
Source tissue: osteoclast
Names used: matrix metalloproteinase-9; MMP-9

Pan, M.H.; Lin, Y.T.; Lin, C.L.; Wei, C.S.; Ho, C.T.; Chen, W.J. Suppression of heregulin-beta1/HER2-modulated invasive and aggressive phenotype of breast carcinoma by pterostilbene via inhibition of matrix metalloproteinase-9, p38 kinase cascade and Akt activation (2011), Evid. Based. Complement Alternat. Med., 2011, 562187.
Organisms: Homo sapiens
Substrates and products: Gelatin + H2O -> ?
Expression: down-regulated (pterostilbene (i.e. trans-3,5-dimethoxy-4'-hydroxystilbene) down-regulates matrix metalloproteinase-9 activity and inhibits protein and mRNA expression of MMP-9 driven by heregulin-beta1); up-regulated (heregulin-beta1 stimulates MMP-9 secretion and activation via a transcriptional regulation in human breast cancer cells)
Source tissue: breast cancer cell; MCF-7 cell
Names used: matrix metalloproteinase-9; MMP-9

Nogueira de Melo, A.C.; de Souza, E.P.; Elias, C.G.; dos Santos, A.L.; Branquinha, M.H.; d‘Avila-Levy, C.M.; dos Reis, F.C.; Costa, T.F.; Lima, A.P.; de Souza Pereira, M.C.; Meirelles, M.N.; Vermelho, A.B. Detection of matrix metallopeptidase-9-like proteins in Trypanosoma cruzi (2010), Exp. Parasitol., 125, 256-263.
Organisms: Trypanosoma cruzi, Trypanosoma cruzi Y
Substrates and products: Gelatin + H2O -> ? [Trypanosoma cruzi, Trypanosoma cruzi Y]
Inhibitors (-): 1,10-phenanthroline (totally inhibited by 10 mM 1,10-phenanthroline) [Trypanosoma cruzi]; doxycycline (totally inhibited by 10 mM doyxycline) [Trypanosoma cruzi]
Localisation: cell surface [Trypanosoma cruzi]
Source tissue: epimastigote [Trypanosoma cruzi]
Molecular weight: 85000 Da (85000 Da polypeptide in both cellular and secreted parasite extracts, activated form of MMP-9, SDS-PAGE) [Trypanosoma cruzi]; 97000 Da (97000 Da protein band in cellular extract, SDS-PAGE) [Trypanosoma cruzi]
Names used: matrix metalloproteinase-9 [Trypanosoma cruzi]; MMP-9 [Trypanosoma cruzi]

Mroczko, B.; Lukaszewicz-Zajac, M.; Guzinska-Ustymowicz, K.; Gryko, M.; Czyzewska, J.; Kemona, A.; Kedra, B.; Szmitkowski, M. Expression of matrix metalloproteinase-9 in the neoplastic and interstitial inflammatory infiltrate cells in gastric cancer (2009), Folia Histochem. Cytobiol., 47, 491-496.
Organisms: Homo sapiens
Function: physiological function (overexpression of MMP-9 in neoplastic and inflammatory cells in GC plays an important role in the progress of this carcinoma)
Expression: up-regulated (the expression of MMP-9 in neoplastic and inflammatory cells increases with more advance tumor stage, depth of tumor invasion and presence of lymph node as well as distant metastases)
Source tissue: gastric cancer cell
Names used: Matrix metalloproteinase 9; MMP-9

Kim, S.C.; Magesh, V.; Jeong, S.J.; Lee, H.J.; Ahn, K.S.; Lee, H.J.; Lee, E.O.; Kim, S.H.; Lee, M.H.; Kim, J.H.; Kim, S.H. Ethanol extract of Ocimum sanctum exerts anti-metastatic activity through inactivation of matrix metalloproteinase-9 and enhancement of anti-oxidant enzymes (2010), Food Chem. Toxicol., 48, 1478-1482.
Organisms: Mus musculus
Substrates and products: Gelatin + H2O -> ?
Expression: down-regulated (ethanol extracts of Ocimum sanctum suppresses MMP-9 enzymatic activity in Lewis lung carcinoma cells in a dose-dependent manner (0.025-0.2 mg/ml)); up-regulated (the gelatinolytic activity of MMP-9 is constitutively activated in Lewis lung carcinoma cells)
Source tissue: Lewis lung carcinoma cell
Names used: matrix metalloproteinase-9; MMP-9

Choi, J.H.; Han, E.H.; Hwang, Y.P.; Choi, J.M.; Choi, C.Y.; Chung, Y.C.; Seo, J.K.; Jeong, H.G. Suppression of PMA-induced tumor cell invasion and metastasis by aqueous extract isolated from Prunella vulgaris via the inhibition of NF-kappaB-dependent MMP-9 expression (2010), Food Chem. Toxicol., 48, 564-571.
Organisms: Homo sapiens, Mus musculus
Substrates and products: Gelatin + H2O -> ? [Mus musculus, Homo sapiens]
Activators (+): phorbol 12-myristate 13-acetate (30 nM 12-phorbol 13-myristate acetate is used to activate MMP-9, aqueous extract isolated from Prunella vulgaris reduces 12-phorbol 13-myristate acetate-induced activation of MMP-9) [Mus musculus, Homo sapiens]
Expression: down-regulated (aqueous extract isolated from Prunella vulgaris suppresses 12-phorbol 13-myristate acetate-enhanced expression of MMP-9 protein, mRNA and transcription activity levels through suppression of nuclear factor-kappaB activation) [Mus musculus, Homo sapiens]
Source tissue: B16-F1 cell [Mus musculus]; B16-F10 cell [Mus musculus]; HT-1080 cell [Homo sapiens]
Names used: matrix metalloproteinase-9 [Mus musculus, Homo sapiens]; MMP-9 [Mus musculus, Homo sapiens]

Li, H.; Mittal, A.; Makonchuk, D.Y.; Bhatnagar, S.; Kumar, A. Matrix metalloproteinase-9 inhibition ameliorates pathogenesis and improves skeletal muscle regeneration in muscular dystrophy (2009), Hum. Mol. Genet., 18, 2584-2598.
Organisms: Mus musculus
Function: malfunction (increased levels of MMP-9 protein cause myopathy in dystrophin-deficient mdx mice. Deletion of Mmp9 gene in mdx mice improves skeletal muscle structure and functions and reduces muscle injury, inflammation and fiber necrosis. Heterozygous or homozygous deletion of MMP-9 attenuates accumulation of macrophages, fiber necrosis and improves force production in skeletal muscle of mdx mice. Genetic deletion of MMP-9 attenuates fibrosis in diaphragm of mdx mice. Genetic ablation of MMP-9 inhibits the activation of activator protein-1 and nuclear factor-kappaB transcription factors, reduces the serum level of creatine kinase and improves skeletal muscle structure in mdx mice. Genetic ablation of MMP-9 augments myofiber regeneration, improves sarcolemmal structure and augments the cellular levels of beta-dystroglycan and nNOS in skeletal muscle of mdx mice)
Expression: down-regulated (in vivo administration of a nuclear factor-kappa B inhibitory peptide blocks the expression of MMP-9 in dystrophic muscle of mdx mice); up-regulated (the mRNA levels of MMP-9 are significantly higher in diaphragm muscle from 3-, 6- and 8-week-old mdx mice compared with age-matched C57BL/10 control mice)
Source tissue: macrophage (macrophages contribute significantly to the elevated levels of MMP-9 in dystrophic muscle); skeletal muscle
Application: medicine (pharmacological inhibition of MMP-9 activity ameliorates skeletal muscle pathogenesis and enhanced myofiber regeneration in mdx mice. MMP-9 represents as one of the most promising therapeutic targets for the prevention of disease progression in Duchenne muscular dystrophy)
Names used: matrix metalloproteinase-9; MMP-9

Qiu, Z.; Dillen, C.; Hu, J.; Verbeke, H.; Struyf, S.; Van Damme, J.; Opdenakker, G. Interleukin-17 regulates chemokine and gelatinase B expression in fibroblasts to recruit both neutrophils and monocytes (2009), Immunobiology, 214, 835-842.
Organisms: Mus musculus
Substrates and products: Gelatin + H2O -> ?
Expression: up-regulated (MMP-9 mRNA expression is induced by interleukin 17, at 200 ng/ml the mRNA level increases about 17times compared with the untreated group)
Source tissue: fibroblast; L-929 cell; MEF cell
Names used: gelatinase B; matrix metalloproteinase-9; MMP-9

Kolaczkowska, E.; Koziol, A.; Plytycz, B.; Arnold, B.; Opdenakker, G. Altered apoptosis of inflammatory neutrophils in MMP-9-deficient mice is due to lower expression and activity of caspase-3 (2009), Immunol. Lett., 126, 73-82.
Organisms: Mus musculus
Substrates and products: Gelatin + H2O -> ?
Metals and ions: Zn2+ (MMP-9 is a Zn2+-dependent endopeptidase)
Function: malfunction (in mice lacking MMP-9 the enhanced COX-1-PGE2 decreases caspase-3 expression and activity leading to impaired apoptosis of inflammatory neutrophils resulting in abnormal accumulation of the cells at the inflammatory focus); physiological function (MMP-9 is a key enzyme in neutrophil biology)
Source tissue: neutrophil
Names used: gelatinase B; matrix metalloproteinase-9; MMP-9

Heilpern, A.J.; Wertheim, W.; He, J.; Perides, G.; Bronson, R.T.; Hu, L.T. Matrix metalloproteinase 9 plays a key role in lyme arthritis but not in dissemination of Borrelia burgdorferi (2009), Infect. Immun., 77, 2643-2649.
Organisms: Mus musculus
Natural substrates and products: Elastin + H2O -> ?; Gelatin + H2O -> ?
Substrates and products: Collagen type I + H2O -> ?; collagen type II + H2O -> ?; collagen type IV + H2O -> ?; collagen type V + H2O -> ?; collagen type VII + H2O -> ?
Function: physiological function (matrix metalloproteinase 9 plays a key role in lyme arthritis but not in dissemination of Borrelia burgdorferi. MMP-9 cleavage of type I collagen results in increased monocyte chemoattraction, MMP-9 plays an important role in regulating inflammation in Lyme arthritis, potentially through the cleavage of collagen type I)
Expression: up-regulated (Borrelia burgdorferi induces the host protease, matrix metalloproteinase 9, the induction of MMP-9 may allow the organism to disseminate and produce local tissue destruction)
Names used: gelatinase B; Matrix metalloproteinase 9; MMP-9

Yiqin, Y.; Meilin, X.; Jie, X.; Keping, Z. Aspirin inhibits MMP-2 and MMP-9 expression and activity through PPARalpha/gamma and TIMP-1-mediated mechanisms in cultured mouse celiac macrophages (2009), Inflammation, 32, 233-241.
Organisms: Mus musculus
Expression: down-regulated (MMP-9 mRNA expression and release is significantly decreased after treatment with 0.0125-0.05 mg/ml aspirin for 24 h. The aspirin-induced down-regulation of MMP-9 mRNA expression and reduction of MMP-9 release are notably alleviated after pretreatment with specific inhibitors of peroxisome proliferator-activated receptor alpha/gamma)
Source tissue: macrophage
Names used: matrix metalloproteinase-9; MMP-9

Liu, D.S.; Wang, T.; Han, S.X.; Dong, J.J.; Liao, Z.L.; He, G.M.; Chen, L.; Chen, Y.J.; Xu, D.; Hou, Y.; Li, Y.P.; Wen, F.Q. p38 MAPK and MMP-9 cooperatively regulate mucus overproduction in mice exposed to acrolein fog (2009), Int. Immunopharmacol., 9, 1228-1235.
Organisms: Mus musculus
Substrates and products: Gelatin + H2O -> ?
Function: physiological function (the cooperation of p38 and MMP-9 may contribute to the mucin overproduction after inflammatory challenge with 4.0 ppm of acrolein for 21 days)
Expression: up-regulated (acrolein exposure induces MMP-9 expression at both protein and mRNA levels in the lung tissue)
Source tissue: respiratory epithelium
Names used: matrix metalloproteinase-9; MMP-9

Hwang, M.K.; Song, N.R.; Kang, N.J.; Lee, K.W.; Lee, H.J. Activation of phosphatidylinositol 3-kinase is required for tumor necrosis factor-alpha-induced upregulation of matrix metalloproteinase-9: its direct inhibition by quercetin (2009), Int. J. Biochem. Cell Biol., 41, 1592-1600.
Organisms: Mus musculus
Substrates and products: Gelatin + H2O -> ?
Expression: up-regulated (activation of phosphatidylinositol 3-kinase is required for tumor necrosis factor-alpha-induced upregulation of matrix metalloproteinase-9. Red wine extrac and quercetin inhibit significantly the tumor necrosis factor-alpha-induced upregulation of MMP-9 whereas resveratrol does not have significant inhibitory effects)
Source tissue: JB6 cell
Names used: matrix metalloproteinase-9; MMP-9

Bittner, A.; Alcaino, H.; Castro, P.F.; Perez, O.; Corbalan, R.; Troncoso, R.; Chiong, M.; Mellado, R.; Moraga, F.; Zanolli, D.; Winter, J.L.; Zamorano, J.J.; Diaz-Araya, G.; Lavandero, S. Matrix metalloproteinase-9 activity is associated to oxidative stress in patients with acute coronary syndrome (2009), Int. J. Cardiol., 143, 98-100.
Organisms: Homo sapiens
Substrates and products: Gelatin + H2O -> ?
Expression: up-regulated (the early increase in MMP-9 blood plasma activity in patients with acute coronary syndrome is related to MMPs activation in the unstable atherosclerotic plaque)
Source tissue: blood plasma
Names used: matrix metalloproteinase-9; MMP-9

Huang, Z.; Wang, L.; Meng, S.; Wang, Y.; Chen, T.; Wang, C. Berberine reduces both MMP-9 and EMMPRIN expression through prevention of p38 pathway activation in PMA-induced macrophages (2009), Int. J. Cardiol., 146, 153-158.
Organisms: Homo sapiens
Substrates and products: Gelatin + H2O -> ?
Expression: down-regulated (berberine inhibits the expression of MMP-9 at both the mRNA and protein levels in a dose-dependent manner (0.005-0.05 mM) by suppressing the activation of p38 pathway in phorbol 12-myristate 13-acetate-induced macrophages)
Source tissue: THP-1 cell
Molecular weight: 92000 Da (SDS-PAGE)
Names used: matrix metalloproteinase-9; MMP-9

Tagami, K.; Yujiri, T.; Takahashi, T.; Kizuki, N.; Tanaka, Y.; Mitani, N.; Nakamura, Y.; Ariyoshi, K.; Ando, T.; Gondo, T.; Tanizawa, Y. Increased serum levels of matrix metalloproteinase-9 in acute graft-versus-host disease after allogeneic haematopoietic stem cell transplantation (2009), Int. J. Hematol., 90, 248-252.
Organisms: Homo sapiens
Function: physiological function (MMP-9 plays an important role in the pathogenesis of acute graft-versus-host disease)
Source tissue: serum
Application: medicine (the serum levels of MMP-9 significantly correlate with the occurrence and severity of acute graft-versus-host disease)
Names used: matrix metalloproteinase-9; MMP-9

Aktas, Z.; Gurelik, G.; Goecuen, P.U.; Akyuerek, N.; Onol, M.; Hasanreisoglu, B. Matrix metalloproteinase-9 expression in retinal ganglion cell layer and effect of topically applied brimonidine tartrate 0.2% therapy on this expression in an endothelin-1-induced optic nerve ischemia model (2010), Int. Ophthalmol., 30, 253-259.
Organisms: Oryctolagus cuniculus
Expression: up-regulated (MMP-9 expression in the retinal ganglion cell layer significantly increases in the endothelin-1-induced chronic optic nerve ischemia model)
Source tissue: retinal ganglion cell
Names used: matrix metalloproteinase-9; MMP-9

Cauwe, B.; Martens, E.; Proost, P.; Opdenakker, G. Multidimensional degradomics identifies systemic autoantigens and intracellular matrix proteins as novel gelatinase B/MMP-9 substrates (2009), Integr. Biol. (Camb.), 1, 404-426.
Organisms: Homo sapiens
Substrates and products: actin + H2O -> ?; alpha-enolase + H2O -> ?; annexin I + H2O -> ?; Arp2/3 complex subunit + H2O -> ?; citrate synthase + H2O -> ?; Collagen + H2O -> ?; ezrin + H2O -> ?; filamin B + H2O -> ?; Gelatin + H2O -> ?; gelsolin + H2O -> ?; heat shock protein 27 + H2O -> ?; heat shock protein 70 + H2O -> ?; heat shock protein 90 + H2O -> ?; histidyl-tRNA synthetase + H2O -> ?; HMGB1 protein + H2O -> ?; moesin + H2O -> ?; nucleolin + H2O -> ?; snRNP D3 + H2O -> ?; stathmin + H2O -> ?; tubulin + H2O -> ?
Names used: gelatinase B; matrix metalloproteinase-9; MMP-9

Takagi, H.; Manabe, H.; Kawai, N.; Goto, S.N.; Umemoto, T. Circulating matrix metalloproteinase-9 concentrations and abdominal aortic aneurysm presence: a meta-analysis (2009), Interact. Cardiovasc. Thorac. Surg., 9, 437-440.
Organisms: Homo sapiens
Expression: up-regulated (circulating MMP-9 concentrations are higher in patients with abdominal aortic aneurysm than those in subjects without abdominal aortic aneurysm)
Source tissue: blood plasma; serum
Application: medicine (higher circulating MMP-9 concentrations are associated with abdominal aortic aneurysm presence)
Names used: matrix metalloproteinase-9; MMP-9

Chotikavanich, S.; de Paiva, C.S.; Li, d.e..Q.; Chen, J.J.; Bian, F.; Farley, W.J.; Pflugfelder, S.C. Production and activity of matrix metalloproteinase-9 on the ocular surface increase in dysfunctional tear syndrome (2009), Invest. Ophthalmol. Vis. Sci., 50, 3203-3209.
Organisms: Homo sapiens
Activators (+): 4-amino phenylmercuric acetate (pro-MMP-9 is activated with 1 mM 4-amino phenylmercuric acetate in assay buffer at 37°C for 1.5 h)
Expression: up-regulated (tear MMP-9 activity is significantly higher in patients with dysfunctional tear syndrome, this activity is associated with increased mRNA expression of MMP-9)
Source tissue: conjunctival epithelium; tear
Application: medicine (MMP-9 is a potentially useful biomarker for diagnosing, classifying, and monitoring dysfunctional tear syndrome)
Names used: matrix metalloproteinase-9; MMP-9

Kuo, P.T.; Lin, T.P.; Liu, L.C.; Huang, C.H.; Lin, J.K.; Kao, J.Y.; Way, T.D. Penta-O-galloyl-beta-D-glucose suppresses prostate cancer bone metastasis by transcriptionally repressing EGF-induced MMP-9 expression (2009), J. Agric. Food Chem., 57, 3331-3339.
Organisms: Homo sapiens
Substrates and products: Gelatin + H2O -> ?
Expression: down-regulated (penta-O-galloyl-beta-D-glucose inhibits epidermal growth factor-induced MMP-9 expression in a dose- and time-dependent manner by reducing the MMP-9 transcriptional activity); up-regulated (epidermal growth factor contributes to prostate cancer metastasis through stimulating MMP-9 secretion from prostate cancer cells)
Source tissue: PC-3 cell
Names used: matrix metalloproteinase-9; MMP-9

Sessions, D.R.; Vick, M.M.; Fitzgerald, B.P. Characterization of matrix metalloproteinase-2 and matrix metalloproteinase-9 and their inhibitors in equine granulosa cells in vivo and in vitro (2009), J. Anim. Sci., 87, 3955-3966.
Organisms: Equus caballus
Substrates and products: Gelatin + H2O -> ?
Inhibitors (-): Tissue inhibitor of metalloproteinase-1
Function: physiological function (changes in MMP-9 activity may be essential to the tissue reorganization necessary for ovulation in the equine ovary)
Expression: down-regulated (MMP-9 protein activity is decreased in the media samples of cells from large-healthy follicles compared with those from medium-healthy follicles); there is no difference in expression of MMP-9 for any follicle size or health status class
Source tissue: granulosa cell
Names used: matrix metalloproteinase-9; MMP-9

Ardi, V.C.; Van den Steen, P.E.; Opdenakker, G.; Schweighofer, B.; Deryugina, E.I.; Quigley, J.P. Neutrophil MMP-9 proenzyme, unencumbered by TIMP-1, undergoes efficient activation in vivo and catalytically induces angiogenesis via a basic fibroblast growth factor (FGF-2)/FGFR-2 pathway (2009), J. Biol. Chem., 284, 25854-25866.
Organisms: Homo sapiens
Substrates and products: Collagen + H2O -> ?; Gelatin + H2O -> ?
Activators (+): the presence of an intact active site and hemopexin domain are required for full angiogenesis-inducing activity of the MMP-9 enzyme
Inhibitors (-): Tissue inhibitor of metalloproteinase-1
Function: physiological function (MMP-9 catalytically induces angiogenesis via a basic fibroblast growth factor-2/fibroblast growth factor receptor-2 pathway. The enhanced angiogenesis catalyzed by neutrophil MMP-9 evokes also a localized, low threshold level vascular endothelial growth factor/vascular endothelial growth factor receptor-2 pathway, likely functioning in the formation and/or stabilization of blood vessels)
Source tissue: neutrophil
Subunits: homodimer (2 * 82000, active MMP-9, SDS-PAGE); homodimer (2 * 92000, proMMP-9, SDS-PAGE)
Molecular weight: 82000 Da (2 * 82000, active MMP-9, SDS-PAGE); 92000 Da (2 * 92000, proMMP-9, SDS-PAGE); 200000 Da (the molecular weight of proMMP-9 is about 200000 Da, SDS-PAGE)
Purification: gelatin-Sepharose column chromatography
Names used: matrix metalloproteinase-9; MMP-9

Tsai, C.C.; Tzang, B.S.; Chiang, S.Y.; Hsu, G.J.; Hsu, T.C. Increased expression of Matrix Metalloproteinase 9 in liver from NZB/W F1 mice received antibody against human parvovirus B19 VP1 unique region protein (2009), J. Biomed. Sci., 16, 14.
Organisms: Mus musculus
Substrates and products: Gelatin + H2O -> ?
Expression: up-regulated (significant increases of MMP9 activity and protein expression are detected in B19-VP1u IgG group, phosphatidylinositol 3-phosphate kinase and phosphorylated extracellular signal-regulated kinase proteins are involved in the induction of MMP9)
Source tissue: liver
Names used: Matrix metalloproteinase 9; MMP9

Tyagi, N.; Gillespie, W.; Vacek, J.C.; Sen, U.; Tyagi, S.C.; Lominadze, D. Activation of GABA-A receptor ameliorates homocysteine-induced MMP-9 activation by ERK pathway (2009), J. Cell. Physiol., 220, 257-266.
Organisms: Mus musculus, Homo sapiens
Substrates and products: Gelatin + H2O -> ? [Mus musculus]
Activators (+): homocysteine (homocysteine activates matrix metalloproteinase-9, muscimol ameliorates the homocysteine-mediated MMP-9 activation) [Mus musculus]
Expression: up-regulated (homocysteine increases mRNA expression of MMP-9) [Homo sapiens]
Source tissue: bEnd3 cell [Mus musculus]
Names used: matrix metalloproteinase-9 [Mus musculus]; MMP-9 [Mus musculus]

Gao, P.; Zhu, Y.; Ling, F.; Shen, F.; Lee, B.; Gabriel, R.A.; Hao, Q.; Yang, G.Y.; Su, H.; Young, W.L. Nonischemic cerebral venous hypertension promotes a pro-angiogenic stage through HIF-1 downstream genes and leukocyte-derived MMP-9 (2009), J. Cereb. Blood Flow Metab., 29, 1482-1490.
Organisms: Mus musculus
Substrates and products: Gelatin + H2O -> ?
Expression: up-regulated (mild nonischemic cerebral venous hypertension results in increased MMP-9 activity. MMP-9 activity increases 10fold 1 day after surgery, gradually decreases afterwards, and returns to baseline 2 weeks after surgery)
Names used: matrix metalloproteinase-9; MMP-9

Gaudet, J.G.; Yocum, G.T.; Lee, S.S.; Granat, A.; Mikami, M.; Connolly, E.S.; Heyer, E.J. MMP-9 levels in elderly patients with cognitive dysfunction after carotid surgery (2010), J. Clin. Neurosci., 17, 436-440.
Organisms: Homo sapiens
Substrates and products: Gelatin + H2O -> ?
Inhibitors (-): TIMP-1
Source tissue: blood plasma
Application: medicine (MMP-9 plasma levels are predictive of cognitive performance following carotid endarterectomy)
Names used: matrix metalloproteinase-9; MMP-9

Montreekachon, P.; Chotjumlong, P.; Reutrakul, V.; Krisanaprakornkit, S. Involvement of cytosolic phospholipase A2alpha in MMP-9 up-regulation (2009), J. Dent. Res., 88, 1031-1036.
Organisms: Homo sapiens
Substrates and products: Gelatin + H2O -> ?
Expression: down-regulated (induction of MMP-9 expression and activity is significantly inhibited by 0.001 mM of the specific cPLA2alpha inhibitor); up-regulated (MMP-9 is moderately induced by Fusobacterium nucleatum and considerably induced by phorbol 12-myristate-13-acetate in gingival epithelial cells, MMP-9 mRNA up-regulation occurs at 3 h, whereas MMP-9 secretion and activity in cell-free supernatants occurs at 12 h)
Source tissue: gingival epithelium
Names used: matrix metalloproteinase-9; MMP-9